GMP salvage 3, from adenine (Mouse)
Organism: Mus musculus
Type: Gene Ontology causal activity model
Sourced from: R-HSA-73817 and R-HSA-74217
Gene products: Ampd1, Ampd2, Ampd3, Aprt, Gmps, Impdh1, Impdh2

Activities:
1. adenine phosphoribosyltransferase activity, enabled by Aprt [direct assay: PMID 718989]
   part of: GMP salvage [PMID 718989]
   provides input for step 4 (Ampd1 AMP deaminase activity) [mutant phenotype: PMID 27896074]; step 3 (Ampd3 AMP deaminase activity); step 2 (Ampd2 AMP deaminase activity) [mutant phenotype: PMID 22212473, PMID 24940686]
2. AMP deaminase activity, enabled by Ampd2 [mutant phenotype: PMID 22212473]
   part of: GMP salvage
   provides input for step 6 (Impdh1 IMP dehydrogenase activity) [direct assay, mutant phenotype: PMID 22212473, PMID 31838626]; step 5 (Impdh2 IMP dehydrogenase activity) [mutant phenotype: PMID 12944494, PMID 22212473]
3. AMP deaminase activity, enabled by Ampd3 [mutant phenotype: PMID 24940686]
   part of: GMP salvage
   provides input for step 6 (Impdh1 IMP dehydrogenase activity) [direct assay, mutant phenotype: PMID 24940686, PMID 31838626]; step 5 (Impdh2 IMP dehydrogenase activity) [mutant phenotype: PMID 12944494, PMID 24940686]
4. AMP deaminase activity, enabled by Ampd1 [mutant phenotype: PMID 27896074]
   part of: GMP salvage
   provides input for step 6 (Impdh1 IMP dehydrogenase activity) [direct assay, mutant phenotype: PMID 27896074, PMID 31838626]; step 5 (Impdh2 IMP dehydrogenase activity) [mutant phenotype: PMID 12944494, PMID 27896074]
5. IMP dehydrogenase activity, enabled by Impdh2 [mutant phenotype: PMID 12944494]
   part of: GMP salvage [PMID 988789]
   provides input for step 7 (Gmps GMP synthase (glutamine-hydrolyzing) activity) [mutant phenotype: PMID 12944494]
6. IMP dehydrogenase activity, enabled by Impdh1 [direct assay: PMID 31838626]
   part of: GMP salvage [PMID 988789]
   provides input for step 7 (Gmps GMP synthase (glutamine-hydrolyzing) activity) [direct assay: PMID 31838626]
7. GMP synthase (glutamine-hydrolyzing) activity, enabled by Gmps [direct assay: PMID 240826]
   part of: GMP salvage [PMID 6180773]